Reaction: ATP + Coenzyme A + Acrylate <-> Diphosphate + AMP + Acryloyl-CoA (SABIO-RK)

Metallosphaera sedula: 3-hydroxypropionyl-CoA synthase (EC 6.2.1.36), Msed_1456 (A4YGR1). Source: 3-Hydroxypropionyl-coenzyme A synthetase from Metallosphaera sedula, an enzyme involved in autotrophic CO2 fixation (PMID 18165310).
  Acrylate + ATP + Coenzyme A => Diphosphate + Acryloyl-CoA + AMP; 45 °C; kcat/Km(Acrylate) 4000 ± 400 M^-1 s^-1, concentration(Coenzyme A) 0.0001 to 0.0005 M, concentration(unknown compound) 0.008 to 0.022 mg/ml, concentration(ATP) 0.003 M, Km(Acrylate) 0.00142 ± 0.0002 M, kcat 5.4 ± 0.2 s^-1
Ralstonia solanacearum: propionate---CoA ligase (EC 6.2.1.17), prpE (Q8XZ86). Source: Propionyl-coenzyme A synthetases of Ralstonia solanacearum and Salmonella choleraesuis display atypical kinetics (PMID 14706841).
  Coenzyme A + ATP + Acrylate => Acryloyl-CoA + AMP + Diphosphate; rate law Hill Cooperativity; recombinant; pH 8, 37 °C; concentration(ATP) 0.005 M, Hill coefficient(Acrylate) 1.47, concentration(Coenzyme A) 0.0025 M, kcat 1.3 ± 0.06 s^-1, kcat/Km(Acrylate) 1300 M^-1 s^-1, S_half(Acrylate) 0.001 ± 0.0001 M
Saccharomyces cerevisiae: acetate---CoA ligase (EC 6.2.1.1), ACS2 (P52910), ACS1 (Q01574). Source: Substrate specificity of acetyl coenzyme A synthetase (PMID 2884217).
  ATP + Acrylate + Coenzyme A => AMP + Diphosphate + Acryloyl-CoA; rate law Michaelis-Menten; pH 7.2, 22 °C; concentration(Coenzyme A) 0.0006 M, Km(Acrylate) 0.0116 M, concentration(ATP) 0.005 M, concentration(Acrylate) 0.0001 to 0.1 M, Vmax 5.25e-06 katal l^-1
Salmonella enterica: propionate---CoA ligase (EC 6.2.1.17). Source: Propionyl-coenzyme A synthetases of Ralstonia solanacearum and Salmonella choleraesuis display atypical kinetics (PMID 14706841).
  Acrylate + Coenzyme A + ATP => Diphosphate + Acryloyl-CoA + AMP; rate law Hill Cooperativity; recombinant; pH 7, 37 °C; concentration(Coenzyme A) 0.0025 M, kcat/Km(Acrylate) 800 M^-1 s^-1, Hill coefficient(Acrylate) 0.81, kcat 1.1 ± 0.01 s^-1, concentration(ATP) 0.005 M, S_half(Acrylate) 0.0013 ± 7e-05 M